MNXR196645: 4-nitrocatechol 4-monooxygenase

Reaction: nitrite (MNXM107) + 2-hydroxy-1,4-benzoquinone (MNXM1364738) + NAD(P) (MNXM137) + H2O (WATER) = NAD(P)H (MNXM162231) + 4-nitrocatechol (MNXM1982) + O2 (MNXM735438)
Not balanced or not checked.
Compounds:
- nitrite (MNXM107; chebi:16301), NO2, charge -1, SMILES O=N[O-]
- 2-hydroxy-1,4-benzoquinone (MNXM1364738; chebi:58474), C6H3O3, charge -1, SMILES O=C1C=CC(=O)C([O-])=C1
- NAD(P) (MNXM137; metacycM:NAD-P-OR-NOP), C21H25N7O14P2*, charge -1, SMILES [*]O[C@@H]1[C@H](O)[C@@H](COP(=O)([O-])OP(=O)([O-])OC[C@H]2O[C@@H]([N+]3=CC=CC(C(N)=O)=C3)[C@H](O)[C@@H]2O)O[C@H]1N1C=NC2=C(N)N=CN=C21
- H2O (WATER; mnx:WATER), H2O, charge 0, SMILES [H]O[H]
- NAD(P)H (MNXM162231; metacycM:NADH-P-OR-NOP), C21H26N7O14P2*, charge -2, SMILES [*]O[C@@H]1[C@H](O)[C@@H](COP(=O)([O-])OP(=O)([O-])OC[C@H]2O[C@@H](N3C=CCC(C(N)=O)=C3)[C@H](O)[C@@H]2O)O[C@H]1N1C=NC2=C1N=CN=C2N
- 4-nitrocatechol (MNXM1982; chebi:57730), C6H4NO4, charge -1, SMILES O=[N+]([O-])C1=CC=C([O-])C(O)=C1
- O2 (MNXM735438; chebi:15379), O2, charge 0, SMILES O=O
EC numbers: 1.14.13.166 (4-nitrocatechol 4-monooxygenase)

The same reaction in each source database:
- MetaCyc RXN-11965: 4-nitrocatechol + dioxygen + NAD(P)H => 2-hydroxy-1,4-benzoquinone + nitrite + H2O + NAD(P)+ + H+
